MNXR157293: FAD 18

Reaction: D2h-dodecanoyl-CoA (MNXM1092750) = T2-dodecanoyl-CoA (MNXM1094155) + 3 H2O (WATER)
Not balanced or not checked.
Compounds:
- D2h-dodecanoyl-CoA (MNXM1092750; biggM:d2hdodcoa)
- T2-dodecanoyl-CoA (MNXM1094155; biggM:t2dodcoa)
- H2O (WATER; mnx:WATER), H2O, charge 0, SMILES [H]O[H]

The same reaction in each source database:
- BiGG FAD_18 (FAD 18): D2h-dodecanoyl-CoA = 3 H2O H2O + T2-dodecanoyl-CoA
